PEX6 (peroxisomal biogenesis factor 6)
Signalling relations curated in SPIKE. Organism: Homo sapiens.

- Interacts with: ATF7IP (Y2H) [PMID 15231748]; PEX26 (Y2H) [PMID 17145710]